Organism: Homo sapiens
Source: DisGeNet, disease

Members (3):
- BCKDHA, BCKDHB, DBT

Category: MAPLE SYRUP URINE DISEASE, TYPE II